TET2 (Homo sapiens): relations recorded in Comparative Toxicogenomics Database
Gene-to-gene relations here were derived automatically, often by joining two papers through a shared chemical. They need not mean that one gene acts on the other.

TET2 changes the state of GSTP1 [PMID 33388378]; OGG1 [PMID 33388378].
TET2 controls expression of ESR2 [PMID 33022573]; GSTP1 [PMID 33388378]; OGG1 [PMID 33388378]; TDG [PMID 33388378]; TET1 [PMID 33388378].
TET2 controls production of 5-(hydroxymethyl)cytosine [PMID 32105160].
TET2 has its expression controlled by DNMT1 [PMID 32105160]; DNMT3A [PMID 32105160]; ESR1 [PMID 32105160]; KDM2A [PMID 37315367]; NOG [PMID 27188386]; PRKAA1 [PMID 31900833]; TET1 [PMID 33388378].
TET2 has its state changed by AQP7 [PMID 11972053, 32406909]; AQP9 [PMID 11972053, 19341753, 32406909]; AS3MT [PMID 28537708, 32406909]; CTSL [PMID 23968587, 32406909]; DNMT1 [PMID 32105160]; ESR1 [PMID 32105160]; GSTO1 [PMID 16930657, 32406909]; PNP [PMID 12928150, 19248796, 32406909]; SLCO1B1 [PMID 16479312, 32406909].
TET2 is affected by (-)-epigallocatechin 3-gallate [PMID 22079256]; 17beta-estradiol [PMID 32105160, 32145629]; 2,3,7,8-tetrachlorodibenzodioxine [PMID 21632981, 22574217]; 4,4'-sulfonyldiphenol [PMID 31601247, 32105160, 37315367]; Arsenic [PMID 25304211]; FR900359 [PMID 37730182]; L-ascorbic acid [PMID 33388378]; N(alpha)-methyl-L-tryptophan [PMID 31054353]; N-acetyl-L-cysteine [PMID 31900833]; aflatoxin B1 [PMID 27153756]; all-trans-retinoic acid [PMID 33167477]; aristolochic acid A [PMID 33212167]; arsenite(3-) [PMID 32406909]; benzo[a]pyrene [PMID 27901495]; bisphenol A [PMID 31601247, 31649729, 32105160, 32145629, 32156529, 33022573 and 5 more]; butanal [PMID 26079696]; cadmium atom [PMID 35301059]; caffeine [PMID 35688186]; chloroquine [PMID 31900833]; chromium(6+) [PMID 30690063]; cisplatin [PMID 27392435]; desferrioxamine B [PMID 23483119]; dorsomorphin [PMID 27188386, 31900833]; doxorubicin [PMID 29803840]; entinostat [PMID 27188386].
TET2 is affected by formaldehyde [PMID 20655997]; geldanamycin [PMID 26705709]; hydrogen peroxide [PMID 37121742]; isovitexin 8-C-beta-glucoside [PMID 29567563]; leflunomide [PMID 28988120]; lipopolysaccharide [PMID 29567563]; methylmercury chloride [PMID 28001369]; nickel atom [PMID 34571076]; p-chloromercuribenzoic acid [PMID 27188386]; pentanal [PMID 26079696]; perfluorooctane-1-sulfonic acid [PMID 27153767, 37834465]; perfluorooctanoic acid [PMID 32068100]; potassium chromate [PMID 22079256, 22714537]; propanal [PMID 26079696]; sodium arsenite [PMID 29175454, 33388378]; thimerosal [PMID 27188386]; trichostatin A [PMID 24935251, 26272509, 27188386]; urethane [PMID 28818685]; valproic acid [PMID 23179753, 24935251, 25979313, 28001369]; vorinostat [PMID 27188386].
TET2 is in a complex with CTCF; ESR2; G3BP1; KDM2A; WDR5.